Organism: Saccharomyces cerevisiae S288C
EC: 4.1.1.23
General function: Involved in catalytic activity
Specific function: Orotidine 5'-phosphate = UMP + CO(2)

## Pathways
Pyrimidine metabolism (PW002469); Pyrimidine metabolism (ec00240)

## Reactions
hydron + Orotidylic acid => Carbon dioxide + Uridine 5'-monophosphate

## Metabolites
Orotidylic acid; Uridine 5'-monophosphate; hydron; Carbon dioxide

## Gene Ontology
Function: orotidine-5'-phosphate decarboxylase activity; lyase activity; carbon-carbon lyase activity; carboxy-lyase activity; catalytic activity
Process: nucleobase, nucleoside, nucleotide and nucleic acid metabolic process; pyrimidine nucleoside monophosphate biosynthetic process; nucleobase, nucleoside and nucleotide metabolic process; pyrimidine ribonucleoside monophosphate biosynthetic process; nucleoside phosphate metabolic process; UMP biosynthetic process; nucleotide metabolic process; 'de novo' UMP biosynthetic process; cellular metabolic process; cellular aromatic compound metabolic process; nucleobase metabolic process; pyrimidine base metabolic process; pyrimidine base biosynthetic process; metabolic process; 'de novo' pyrimidine base biosynthetic process; nitrogen compound metabolic process; pyrimidine nucleotide metabolic process; cellular nitrogen compound metabolic process; pyrimidine nucleotide biosynthetic process

## References
PMID 6092217, PMID 9169868, PMID 3023868, PMID 6315953, PMID 11278904, PMID 12872131, PMID 18407956, PMID 10681417

Protein: Orotidine 5'-phosphate decarboxylase (URA3, YEL021W, UniProt P03962); also called OMP decarboxylase, OMPDCase, OMPdecase, Uridine 5'-monophosphate synthase, UMP synthase